Reaction catalysed:
- an O-acyl-(R)-carnitine + H2O = (R)-carnitine + a fatty acid + H(+)
Rhea reactions: an O-acyl-(R)-carnitine + H2O = (R)-carnitine + a fatty acid + H(+) (RHEA:17101)

Swiss-Prot proteins (2 in 2 organisms):
- Mus musculus (Mouse): Ces2c (Q91WG0)
- Rattus norvegicus (Rat): Ces2c (O70631)

This is EC 3.1.1.28, acylcarnitine hydrolase.
Class: Hydrolases (EC 3.-.-.-) > Acting on ester bonds (EC 3.1.-.-) > Carboxylic ester hydrolases (EC 3.1.1.-)
Comments:
- Acts on higher fatty acid (C6 to C18) esters of L-carnitine.
- Highest activity is with O-decanoyl-L-carnitine.
